Oxidative phosphorylation in Aotus azarae (Azara's night monkey) (Simia azarae)

Class: Energy metabolism

Member: Cytochrome c oxidase subunit 4 isoform 1, mitochondrial, gene COX4I1, UniProt O46584
  Location: Mitochondrion inner membrane; Single-pass membrane protein
  Function: Component of the cytochrome c oxidase, the last enzyme in the mitochondrial electron transport chain which drives oxidative phosphorylation. The respiratory chain contains 3 multisubunit complexes succinate dehydrogenase (complex II, CII), ubiquinol-cytochrome c oxidoreductase (cytochrome b-c1 complex, complex III, CIII) and cytochrome c oxidase (complex IV, CIV), that cooperate to transfer electrons derived from NADH and succinate to molecular oxygen, creating an electrochemical gradient over the inner membrane that drives transmembrane transport and the ATP synthase. Cytochrome c oxidase is the component of the respiratory chain that catalyzes the reduction of oxygen to water. Electrons originating from reduced cytochrome c in the intermembrane space (IMS) are transferred via the dinuclear copper A center (CU(A)) of subunit 2 and heme A of subunit 1 to the active site in subunit 1, a binuclear center (BNC) formed by heme A3 and copper B (CU(B)). The BNC reduces molecular oxygen to 2 water molecules using 4 electrons from cytochrome c in the IMS and 4 protons from the mitochondrial matrix.
  Evidence for the pathway: by similarity
